Organism: Homo sapiens

Regulation collected from pathway and interaction resources:
- Binding partners, no direction known: PAK4 [HINT, HuRI, IntAct; PMID 26607847, 33961781, 32296183]

Intercellular roles and location: intracellular

Target: INKA1
Identifier: Q96EL1
Protein name: PAK4-inhibitor INKA1